Organisms with evidence: Petroselinum crispum
Source: MetaCyc

Reaction steps:
1. (2S)-pinocembrin + oxygen + 2-oxoglutarate => chrysin + succinate + H2O + CO2 (EC 1.14.20.5)
   enzyme: chrysin synthase [Petroselinum crispum], encoded by FNSI (Q7XZQ8); cofactors: Fe2+; activated by L-ascorbate; inhibited by 2,4-pyridinedicarboxylate (competitive), Zn2+, Cu2+

Genes (1): FNSI

Pathway name: chrysin biosynthesis

Identifier: PWY-5363
Pathway class: Flavonol Biosynthesis
Linked pathways: (2S)-pinocembrin -> pinobanksin biosynthesis
Expected taxonomic range: Apiaceae
Expected taxonomic range: Apiaceae
References: PMID 16332809, 16133333

Summary:
Chrysin is an alternative product of reactions utilizing pinocembrin. Pinobanksin is also produced from pinocembrin. Intermediates prior to pinocembrin are equivalent for chrysin and pinobanksin, though they have been characterized in different organisms.
